# SH2B3
Type: protein
Organism: Homo sapiens
Identifier: Q9UQQ2
Protein name: SH2B adapter protein 3

Curated causal relations that act on it:
1. LCK (Tyrosine-protein kinase Lck) up-regulates SH2B3 by phosphorylation at Tyr273 (LEMPDNLyTFVLKVK).
  Evidence (PMID 9169414; Homo sapiens): In vitro tyrosine phosphorylation of lnk by lck and zap-70. Tyrosine 297 would appear to be an attractive target for phosphorylation within the c-terminal domain. Our studies suggest that although lnk may participate in tcr signaling, its functions are in no way limiting during t cell development or activation.
2. ZAP70 (Tyrosine-protein kinase ZAP-70) up-regulates SH2B3 by phosphorylation at Tyr273 (LEMPDNLyTFVLKVK).
  Evidence (PMID 9169414; Homo sapiens, T-lymphocyte): In vitro tyrosine phosphorylation of lnk by lck and zap-70. Tyrosine 297 would appear to be an attractive target for phosphorylation within the c-terminal domain. Our studies suggest that although lnk may participate in tcr signaling, its functions are in no way limiting during t cell development or activation.
3. pazopanib hydrochloride (chemical) down-regulates the activity of SH2B3 by chemical inhibition.
  Evidence (PMID 17620431; in vitro): Pazopanib inhibition of a number of kinases outside of the VEGFR family was also determined. These included Abl1; Akt3; activin-like kinase 6; cyclin-dependent kinase 1/cyclin A; cyclin-dependent kinase 2/cyclin A; c-fms; c-Kit; epidermal growth factor receptor; ErbB2; ErbB4; EphB4; focal adhesion kinase; FGF receptors (FGFR) 1, 2, and 3; Flt-3; glycogen synthase kinase 3; insulin-like growth factor type I receptor; insulin receptor; interleukin-2–inducible T-cell kinase; c-jun NH2-terminal kinases 1, 2, and 3; lymphocyte-specific protein tyrosine kinase (murine); Met; p38α; PDGFRα and PDGFRβ; protein kinase C-β1 and -β2; polo-like kinases 1 and 3; Ret; Src; Syk; Tie-2; and Wee1. All assays were conducted using purified, recombinantly expressed catalytic domains of the kinases.